Source: MiMeDB, the Microbial Metabolites Database

Reactions (main precursor => main product)
N1-(5-Phospho-a-D-ribosyl)-5,6-dimethylbenzimidazole => Adenosylcobalamin 5'-phosphate; enzyme: Adenosylcobinamide-GDP ribazoletransferase; found in 1 microbe, among them Escherichia coli; source PathBank

Reaction type: Transfer of ribazole